A compound

[Properties]
Formula: C18H21NO5
Exact mass: 331.1420
Mol weight: 331.36

This compound is 2-O-Acetylpseudolycorine.
KEGG compound C12237

[Cross-references]
PubChem: 14382
KNApSAcK: C00024353
NIKKAJI: J661.695J
